Curated chemical-gene interactions, Comparative Toxicogenomics Database
Organism: Caenorhabditis elegans

Effects on cell and tissue processes:
- [the compound results in increased susceptibility to Rotenone] which affects ATP metabolic process, in Body Regions (PMID 33188857)
- [[the compound results in increased susceptibility to Rotenone] which affects ATP metabolic process] which results in decreased abundance of Adenosine Triphosphate, in Body Regions (PMID 33188857)

Compound: Dicyclohexylcarbodiimide (MeSH D004024)
